Activation of specific nuclear receptors, PPAR-gamma activation leads to Inhibition, Nuclear factor kappa B (NF-kB)
Key event relationship 3711, AOP-Wiki
Upstream event: Activation of specific nuclear receptors, PPAR-gamma activation
Downstream event: Inhibition, Nuclear factor kappa B (NF-kB)

Part of:
- PPARgamma activation leads to a diminished vaccine response (AOP 618)